Pentose phosphate pathway in Sphingopyxis alaskensis (strain DSM 13593 / LMG 18877 / RB2256) (Sphingomonas alaskensis)

Class: Carbohydrate degradation

Sub-pathway: D-ribose 5-phosphate from D-ribulose 5-phosphate (non-oxidative stage)
Step 1 of 1: Ribose-5-phosphate isomerase A, gene rpiA (Sala_0089), UniProt Q1GX07, EC 5.3.1.6
  aldehydo-D-ribose 5-phosphate = D-ribulose 5-phosphate [RHEA:14657]
  Evidence for the pathway: by sequence model

Sub-pathway: D-glyceraldehyde 3-phosphate and beta-D-fructose 6-phosphate from D-ribose 5-phosphate and D-xylulose 5-phosphate (non-oxidative stage)
Step 2 of 3: Transaldolase, gene tal (Sala_1807), UniProt Q1GS53, EC 2.2.1.2
  D-sedoheptulose 7-phosphate + D-glyceraldehyde 3-phosphate = D-erythrose 4-phosphate + beta-D-fructose 6-phosphate [RHEA:17053]
  Location: Cytoplasm
  Evidence for the pathway: by sequence model
